One subsystem of OptFlux repository model iAK692, a genome-scale metabolic model of an organism that the file does not name: 1 reaction and 1 gene.

1. SP0660, EC 6.3.4.15
   BCCP-monomer + biotin + ATP -> diphosphate + AMP + biotinylated BCCP-monomer  (cytosol)
   Genes: SPLC1_S542460

Subsystem: Cofactor and Prosthetic Group Biosynthesis--biotin